# Bisphosphoglycerate mutase (gene BPGM, UniProt P07738, HMDBP00266, locus 7q33); also called 2,3-bisphosphoglycerate mutase, erythrocyte, 2,3-bisphosphoglycerate synthase, BPG-dependent PGAM, BPGM, 2,3-diphosphoglycerate mutase, DPGM

Organism: Homo sapiens
Type: enzyme
EC: 5.4.2.4, 5.4.2.11
General function: Involved in catalytic activity
Specific function: Plays a major role in regulating hemoglobin oxygen affinity by controlling the levels of its allosteric effector 2,3-bisphosphoglycerate (2,3-BPG). Also exhibits mutase (EC 5.4.2.1) and phosphatase (EC 3.1.3.13) activities.
Domains: PGAM (PF00300)

## Reactions
Glyceric acid 1,3-biphosphate = 2,3-Diphosphoglyceric acid (experimental data; R01662)
2-Phospho-D-glyceric acid = 3-Phosphoglyceric acid (experimental data; R01518)
reaction R01516 (experimental data)

## Pathways
Fanconi-bickel syndrome (SMP00572); Fructose-1,6-diphosphatase deficiency (SMP00562); Glycine, serine and threonine metabolism (map00260); Glycogen Storage Disease Type 1A (GSD1A) or Von Gierke Disease (SMP00374); Glycogenosis, Type IA. Von gierke disease (SMP00581); Glycogenosis, Type IB (SMP00573); Glycogenosis, Type IC (SMP00574); Glycogenosis, Type VII. Tarui disease (SMP00531); Glycolysis / Gluconeogenesis (map00010); Glycolysis / Gluconeogenesis (map00010); Glycolysis / Gluconeogenesis (map00010); Phosphoenolpyruvate carboxykinase deficiency 1 (PEPCK1) (SMP00560); Triosephosphate isomerase (SMP00563)

## Associated metabolites
Glyceric acid 1,3-biphosphate; 2,3-Diphosphoglyceric acid; 3-Phosphoglyceric acid; 2-Phosphoglyceric acid; 2-Phospho-D-glyceric acid; Water; Phosphate

## Gene Ontology
Biological process: erythrocyte development; glycolysis; carbohydrate metabolic process; respiratory gaseous exchange
Function: isomerase activity; intramolecular transferase activity, phosphotransferases; intramolecular transferase activity; catalytic activity
Molecular function: bisphosphoglycerate 2-phosphatase activity; bisphosphoglycerate mutase activity; phosphoglycerate mutase activity
Process: glucose catabolic process; glycolysis; metabolic process; small molecule metabolic process; alcohol metabolic process; monosaccharide metabolic process; hexose metabolic process; glucose metabolic process

## References
PMID 15489334, PMID 12690205, PMID 6313356, PMID 3023066, PMID 3036106, PMID 2844822, PMID 9832630, PMID 8440681, PMID 1387804, PMID 11181995